Pathway figure: Data, methods (a) and results (b) for TBNC network identification (A) Workflow of the proposed computational approach
Paper: Triple negative aggressive phenotype controlled by miR-135b and miR-365: new theranostics candidates. Gloria Bertoli, et al. Sci Rep. 2021;11:6553. PMC7985188, F1
Candidate Homo sapiens genes, from OCR of the figure and alias matching: BRCA1, MIR3652, SET

Caption: Overview of the data, methods (a) and results (b) for TBNC network identification (A) Workflow of the proposed computational approach. It consists of 6 steps. (1) identification of differentially expressed genes (DEGs) between basal and normal samples from TCGA data, (2) pathway enrichment analysis. In this step we identified the pathways enriched with DEGs, (3) construction of a classifier to distinguish basal versus normal samples using a metric able to reveal the interactions among pathways, (4) the classifier was evaluated using Area Under Curve (AUC) in the training and testing test, (5) we selected the pairs of pathways that achieved the best AUC values, (6) we applied an integration algorithm between miRNA and pathway in order to identify miRNAs regulating pathway network in basal breast cancer. (B) miRNAs regulating pathway network. The figure shows the top 10 pairs of pathways that achieved the best performance in the classification of basal versus normal samples and miRNAs regulating this network.
